Pathway figure: Signaling pathway regulatory mechanism of ferroptosis
Paper: Protective Effect of Chinese Herbal Medicine on Cerebral Ischemia-Reperfusion Injury by Regulating Ferroptosis. Shengping Luo, et al. Drug Des Devel Ther. 2026;20(NA). PMC13007381, F2
Text mining of the figure suggests these Homo sapiens genes: NF2, NCOA4, VSTM2L, KEAP1, CTNNB1, VDAC1, ACSL4, SAT1, LPCAT3, SLC7A11, STAT3, STAT1, JAK1, JAK2, GPX4

Caption: Signaling pathway regulatory mechanism of ferroptosis. Multiple signaling pathways regulate Ferroptosis. On one hand, several pathways suppress ferroptosis through distinct mechanisms. AMPK pathway can inhibit PUFAs synthesis and activate the master antioxidant transcription factor Nrf2, upregulating the expression of genes such as GPX4 and SLC7A11 and enhancing cellular antioxidant capacity.53–55 Under conditions of elevated ROS, Keap1 is inactivated, leading to the release and nuclear translocation of Nrf2, where it initiates the transcription of a suite of antioxidant genes.56,57 Additionally, PI3K/AKT pathway stabilizes Nrf2 or directly upregulates SLC7A11 expression, thereby promoting the synthesis of GSH and GPX4 and inhibiting lipid peroxidation.58,59 Wnt/β-catenin pathway can also suppress ferroptosis by upregulating FPN or SLC7A11 expression.60,61 Furthermore, VSTM2L exerts anti-ferroptotic effects by inhibiting VDAC1. On the other hand, specific signaling pathways can also promote ferroptosis.62,63 cGAS–STING pathway, upon activation by cytosolic DNA, enhances ACSL4 activity to drive lipid peroxidation. Additionally, it can increase LIP through ferritinophagy, collectively accelerating ferroptosis.64,65 p53 plays a dual role: in a transcription-dependent mode, p53 suppresses SLC7A11 expression and activates the pro-ferroptotic enzyme ALOX15, thereby promoting ferroptosis; in a transcription-independent mode, p53 can reduce ROS production and thus inhibit lipid peroxidation.66–68 Within the MAPK family, ERK signaling promotes Nrf2 expression. Consequently, it suppresses ferroptosis, whereas JNK/p38 signaling upregulates TfR1, enhancing cellular iron uptake, expanding the LIP, and amplifying Fenton reactions to induce ferroptosis.69–72 In the JAK–STAT pathway, activated JAK1/2 phosphorylates STAT1, which then represses SLC7A11 transcription, blocking Cys2 uptake and leading to GPX4 inactivation—thereby exerting a pro-ferroptotic effect. However, when IL-6 activates JAK2, the JAK2-STAT3 axis, it upregulates SLC7A11 and GPX4 expression, leading to an anti-ferroptotic effect.73,74 Hippo–YAP/TAZ pathway shows strong context dependence with cell density: at low cell density, dephosphorylated YAP/TAZ translocates into the nucleus and upregulates pro-ferroptotic genes such as ACSL4 and TfR1; in contrast, at high cell density, this pathway switches to suppress ferroptosis.75–78
